MNXR189428: thyroxine 5'-deiodinase

Reaction: 3,3',5-triiodo-L-thyronine + iodide + A = AH2 + L-thyroxine
Not balanced or not checked.
EC numbers: 1.21.99.4 (thyroxine 5'-deiodinase)

The same reaction in each source database:
- Rhea 19745: 3,3',5-triiodo-L-thyronine + iodide + A + H(+) = L-thyroxine + AH2
